Regulon: KdgR regulon
Organism: Bacteroides eggerthii DSM 20697
Source: RegPrecise 3
Regulator type: Transcription factor
Regulation mode: repressor
Size: 11 genes in 4 operons
Method: comparative genomics reconstruction; positions are relative to the first gene's start codon
Biological process: Glucuronate utilization; Galacturonate utilization
Effector: 2-keto-3-deoxygluconate
Regulator family: LacI
Regulator locus tag: BACEGG_01787
Regulog: KdgR - Bacteroidaceae

Regulated operons:
Operon sgcC-kduI2-hexT
  Sites: TTCGTGTACGAAAACGAA at -182 (score 4.9); TTTGTGCACGATAACGAC at -160 (score 4.1)
  sgcC (BACEGG_00862): putative phosphotransferase enzyme II, C component
  kduI2 (BACEGG_00861): 4-deoxy-L-threo-5-hexosulose-uronate ketol-isomerase (EC 5.3.1.17)
  hexT (BACEGG_00860): Hexuronate transporter
Operon kdgK-BACEGG_01789-kdgA
  Sites: TTTGTGTTCGTACACAAT at -227 (score 6); TTTGTGCCCGCACACGAA at -145 (score 5.9)
  kdgK (BACEGG_01788): 2-dehydro-3-deoxygluconate kinase (EC 2.7.1.45)
  BACEGG_01789: hypothetical protein
  kdgA (BACEGG_01790): 2-dehydro-3-deoxyphosphogluconate aldolase (EC 4.1.2.14)
Operon kduI1-kduD-BT3233
  Site: ATCGTGTACGTAAACGAC at -64 (score 4.4)
  kduI1 (BACEGG_03270): 4-deoxy-L-threo-5-hexosulose-uronate ketol-isomerase (EC 5.3.1.17)
  kduD (BACEGG_03269): 2-deoxy-D-gluconate 3-dehydrogenase (EC 1.1.1.125)
  BT3233 (BACEGG_03268): putative secreted glycosyl hydrolase
Operon kdgR-uxaA
  Sites: TTCGTGTGCGGGCACAAA at 39 (score 5.9); ATTGTGTACGAACACAAA at 121 (score 6)
  kdgR (BACEGG_01787): Predicted transcriptional regulator for altronate catabolism, LacI family
  uxaA (BACEGG_01786): Altronate hydrolase (EC 4.2.1.7)
